(3S)-linalool synthase
KEGG ortholog K15086
Symbol: TPS14
EC: 4.2.3.25

Reactions catalysed
Geranyl diphosphate + H2O <=> (+)-Linalool + Diphosphate (R07631)

Pathways
Monoterpenoid biosynthesis (map00902)
Biosynthesis of secondary metabolites (map01110)

Functional classification
Enzymes > 4. Lyases > 4.2  Carbon-oxygen lyases > 4.2.3  Acting on phosphates > 4.2.3.25  S-linalool synthase

Genes in model organisms
Arabidopsis thaliana (thale cress): TPS14
Oryza sativa japonica (Japanese rice): LIS, 4348966

Cross-references
GO: 0034007

References
Chen F et al. Biosynthesis and emission of terpenoid volatiles from Arabidopsis flowers. Plant Cell 15:481-94 (2003) doi:10.1105/tpc.007989
Cseke L et al. Structure and evolution of linalool synthase. Mol Biol Evol 15:1491-8 (1998) doi:10.1093/oxfordjournals.molbev.a025876
Aubourg S et al. Genomic analysis of the terpenoid synthase ( AtTPS) gene family of Arabidopsis thaliana. Mol Genet Genomics 267:730-45 (2002) doi:10.1007/s00438-002-0709-y
